MNXR104737: Tricarballylate oxidase

Reaction: cis-aconitate (MNXM1092518) + ubiquinol-8 (MNXM191) = ubiquinone-8 (MNXM1368798) + tricarballylate (MNXM4854)
Mass and charge balanced.
Compounds:
- cis-aconitate (MNXM1092518; chebi:16383), C6H3O6, charge -3, SMILES O=C([O-])/C=C(/CC(=O)[O-])C(=O)[O-]
- ubiquinol-8 (MNXM191; chebi:61682), C49H76O4, charge 0, SMILES COC1=C(O)C(C)=C(C/C=C(\C)CC/C=C(\C)CC/C=C(\C)CC/C=C(\C)CC/C=C(\C)CC/C=C(\C)CC/C=C(\C)CCC=C(C)C)C(O)=C1OC
- ubiquinone-8 (MNXM1368798; chebi:61683), C49H74O4, charge 0, SMILES COC1=C(OC)C(=O)C(C/C=C(\C)CC/C=C(\C)CC/C=C(\C)CC/C=C(\C)CC/C=C(\C)CC/C=C(\C)CC/C=C(\C)CCC=C(C)C)=C(C)C1=O
- tricarballylate (MNXM4854; chebi:62517), C6H5O6, charge -3, SMILES O=C([O-])CC(CC(=O)[O-])C(=O)[O-]

The same reaction in each source database:
- BiGG TCBO (Tricarballylate oxidase): Cis-Aconitate + Ubiquinol-8 = Ubiquinone-8 + Tricarballylate
- ModelSEED rxn12500 (Tricarballylate oxidase; TCBO; tricarballylate dehydrogenase): Ubiquinone-8 + tricarballylate = cis-Aconitate + Ubiquinol-8
